Equation: L-lysyl-[protein] + 2-oxoglutarate + O2 = (3S)-3-hydroxy-L-lysyl-[protein] + succinate + CO2
Participants:
- L-lysyl-[protein]: GENERIC:9752; reactive part L-lysine residue (CHEBI:29969)
- 2-oxoglutarate [2-oxoglutarate(2−)]: CHEBI:16810; formula C5H4O5, charge -2; SMILES O=C([O-])CCC(=O)C(=O)[O-]
- O2 [dioxygen]: CHEBI:15379; formula O2, charge 0; SMILES O=O
- (3S)-3-hydroxy-L-lysyl-[protein]: GENERIC:15133; reactive part (3S)-3-hydroxy-L-lysine residue (CHEBI:141492)
- succinate [succinate(2−)]: CHEBI:30031; formula C4H4O4, charge -2; SMILES O=C([O-])CCC(=O)[O-]
- CO2 [carbon dioxide]: CHEBI:16526; formula CO2, charge 0; SMILES O=C=O
Reaction SMILES (left to right): *N[C@@H](CCCC[NH3+])C(*)=O.O=C([O-])CCC(=O)C(=O)[O-].O=O>>*N[C@H](C(*)=O)[C@@H](O)CCC[NH3+].O=C([O-])CCC(=O)[O-].O=C=O
Status: approved, chemically balanced.

Enzymes curated in Swiss-Prot (3 proteins, 3 organisms):
- Drosophila melanogaster (Fruit fly): JMJD7 (Q9VU77; physiological direction left-to-right; experimental; PMID:35410347)
- Homo sapiens (Human): JMJD7 (P0C870; physiological direction left-to-right; experimental; PMID:29915238, PMID:35410347)
- Mus musculus (Mouse): Jmjd7 (P0C872; by similarity)

Literature: PMID:29915238

Enzyme classification: EC 1.14.11.63, peptidyl-lysine (3S)-dioxygenase
Gene Ontology function: GO:0106155 peptidyl-lysine 3-dioxygenase activity
Cross-references: MetaCyc RXN-20177; KEGG R12315
Rhea entry RHEA:57152.
